Pathway: UDP-N-acetyl-alpha-D-glucosamine biosynthesis
Organism: Paracoccus denitrificans (strain Pd 1222)

Class: Nucleotide-sugar biosynthesis

Sub-pathway: N-acetyl-alpha-D-glucosamine 1-phosphate from alpha-D-glucosamine 6-phosphate (route II)
Step 2 of 2: Bifunctional protein GlmU, gene glmU (Pden_0618), UniProt A1AZN6, EC 2.7.7.23, 2.3.1.157
  alpha-D-glucosamine 1-phosphate + acetyl-CoA = N-acetyl-alpha-D-glucosamine 1-phosphate + CoA + H(+) [RHEA:13725]
  N-acetyl-alpha-D-glucosamine 1-phosphate + UTP + H(+) = UDP-N-acetyl-alpha-D-glucosamine + diphosphate [RHEA:13509]
  Cofactors: Mg(2+)
  Location: Cytoplasm
  Evidence for the pathway: by sequence model

Sub-pathway: UDP-N-acetyl-alpha-D-glucosamine from N-acetyl-alpha-D-glucosamine 1-phosphate
Step 1 of 1: Bifunctional protein GlmU, gene glmU (Pden_0618), UniProt A1AZN6, EC 2.7.7.23, 2.3.1.157
  alpha-D-glucosamine 1-phosphate + acetyl-CoA = N-acetyl-alpha-D-glucosamine 1-phosphate + CoA + H(+) [RHEA:13725]
  N-acetyl-alpha-D-glucosamine 1-phosphate + UTP + H(+) = UDP-N-acetyl-alpha-D-glucosamine + diphosphate [RHEA:13509]
  Cofactors: Mg(2+)
  Location: Cytoplasm
  Function: Catalyzes the last two sequential reactions in the de novo biosynthetic pathway for UDP-N-acetylglucosamine (UDP-GlcNAc). The C-terminal domain catalyzes the transfer of acetyl group from acetyl coenzyme A to glucosamine-1-phosphate (GlcN-1-P) to produce N-acetylglucosamine-1-phosphate (GlcNAc-1-P), which is converted into UDP-GlcNAc by the transfer of uridine 5-monophosphate (from uridine 5-triphosphate), a reaction catalyzed by the N-terminal domain.
  Evidence for the pathway: by sequence model
